MNXR123524: C78-alpha-mycolate-O-mycolyltransferase

Reaction: 6-O-mycolyl-beta-D-mannopyranosyl-1-phosphoheptaprenol (MNXM10384) + polyketide synthase PKS13 (MNXM145874) = a C78-alpha-mycolate-[pks13] (MNXM10858) + D-mannopyranosyl-1-phosphoheptaprenol (MNXM3574)
Not balanced or not checked.

The same reaction in each source database:
- MetaCyc RXN1G-288 (C78-alpha-mycolate-O-mycolyltransferase): a C78-alpha-mycolate-[pks13] + D-mannopyranosyl-1-phosphoheptaprenol => 6-O-mycolyl-beta-D-mannopyranosyl-1-phosphoheptaprenol + polyketide synthase PKS13
